Pdcd6 (MGI:MGI:109283)
Organism: Mus musculus
Type: Gene Ontology causal activity model

Annotated activities:
- Pdcd6 acts causally upstream of or within apoptotic process [PMID 8560270]
- Pdcd6 acts causally upstream of or within obsolete positive regulation of cysteine-type endopeptidase activity [PMID 14561754]
- Pdcd6 has protein binding; input Rnf115 [PMID 11591653]
- Pdcd6 has protein binding; input Timm22 [PMID 11591653]
- Pdcd6 has protein binding; input Igfals [PMID 11591653]
- Pdcd6 has protein binding; input Casp9 [PMID 14561754]
- Pdcd6 has protein binding; input Slc41a3 [PMID 11591653]
- Pdcd6 has protein binding; input Casp12 [PMID 14561754]